# transient receptor potential cation channel subfamily C member 7
KEGG ortholog K04970
Symbol: TRPC7

[Functional classification]
* KEGG Orthology (KO) > Brite Hierarchies > Protein families: signaling and cellular processes > Ion channels
* Ion channels > Voltage-gated cation channels > Transient receptor potential channel (TRP)

[Genes in model organisms]
* Homo sapiens (human): TRPC7
* Mus musculus (house mouse): Trpc7
* Rattus norvegicus (rat): Trpc7
* Danio rerio (zebrafish): trpc7b, trpc7a

[Cross-references]
* GO: 0015279
* TC: 1.A.4.1.2

[References]
* Okada T et al. Molecular and functional characterization of a novel mouse transient receptor potential protein homologue TRP7. Ca(2+)-permeable cation channel that is constitutively activated and enhanced by stimulation of G protein-coupled receptor. J Biol Chem 274:27359-70 (1999) doi:10.1074/jbc.274.39.27359
